Reaction: 2-Acyl-sn-glycero-3-phosphoglycerol (n-C18:1) + vaccenic acid = Phosphatidylglycerol (dioctadec-11-enoyl, n-C18:1) + H2O
Mass and charge balanced.

The same reaction in each source database:
- BiGG: 2-Acyl-sn-glycero-3-phosphoglycerol (n-C18:1) + H+ + Vaccenic acid = H2O H2O + Phosphatidylglycerol (dioctadec-11-enoyl, n-C18:1)

Names: Phospholipase A1 phosphatidylglycerol n C181 periplasm

Source identifiers: BiGG PLIPA1G181d11pp
MetaNetX MNXR162268
